4alpha-methyl-cholesta-8-enol (cpd24475) in ModelSEED biochemistry

formula C28H48O, charge 0, mass 400.0; SMILES CC(C)CCC[C@@H](C)[C@H]1CC[C@H]2C3=C(CC[C@]12C)[C@@]1(C)CC[C@H](O)[C@@H](C)[C@@H]1CC3; InChIKey SCEZIHJVTBQOLS-YIJYGBTNSA-N

Synonyms: (3beta,4alpha,5alpha)-4-methylcholest-8-en-3-ol; 4-methylcholesta-8-en-3-ol; 4a-methyl-24(25)-dihydrozymosterol; 4alpha-methyl-5alpha-cholest-8-en-3beta-ol; 4alpha-methyl-5alpha-cholesta-8-en-3-ol; Methost-8-enol

MetaCyc CPD-4184; ChEBI 87051

Formed in:
- NADPH + H+ + 4alpha-methyl-5alpha-cholesta-8-en-3-one <=> NADP + 4alpha-methyl-cholesta-8-enol (rxn26846, EC 1.1.1.270)
- NADPH + H+ + 4-methylzymosterol => NADP + 4alpha-methyl-cholesta-8-enol (rxn60270)
Consumed in:
- 4alpha-methyl-cholesta-8-enol <=> lophenol (rxn23918, EC 5.3.3.-)
- O2 + H+ + 4alpha-methyl-cholesta-8-enol + NADH-P-OR-NOP <=> H2O + 4alpha-hydroxymethyl-5alpha-cholesta-8-en-3beta-ol + NAD-P-OR-NOP (rxn26850, EC 1.14.13.72)
- NADH + O2 + 4alpha-methyl-cholesta-8-enol => NAD + 4alpha-hydroxymethyl-5alpha-cholesta-8-en-3beta-ol (rxn31023)
- NADPH + O2 + 4alpha-methyl-cholesta-8-enol => NADP + 4alpha-hydroxymethyl-5alpha-cholesta-8-en-3beta-ol (rxn31024)
- NADPH + O2 + H+ + 4alpha-methyl-cholesta-8-enol => H2O + NADP + 4alpha-hydroxymethyl-5alpha-cholesta-8-en-3beta-ol (rxn37481, EC 1.14.13.72)
- NADH + O2 + H+ + 4alpha-methyl-cholesta-8-enol => H2O + NAD + 4alpha-hydroxymethyl-5alpha-cholesta-8-en-3beta-ol (rxn37482, EC 1.14.13.72)
- 3 O2 + 2 H+ + 4alpha-methyl-cholesta-8-enol + 3 NADH-P-OR-NOP <=> 4 H2O + 4alpha-carboxy-5alpha-cholesta-8-en-3beta-ol + 3 NAD-P-OR-NOP (rxn37751, EC 1.14.13.72)
- 3 NADPH + 3 O2 + 2 H+ + 4alpha-methyl-cholesta-8-enol => 4 H2O + 3 NADP + 4alpha-carboxy-5alpha-cholesta-8-en-3beta-ol (rxn37752, EC 1.14.13.72)
- 3 NADH + 3 O2 + 2 H+ + 4alpha-methyl-cholesta-8-enol => 4 H2O + 3 NAD + 4alpha-carboxy-5alpha-cholesta-8-en-3beta-ol (rxn37753, EC 1.14.13.72)
- O2 + 2 H+ + 4alpha-methyl-cholesta-8-enol + 2 FERROCYTOCHROME-B5 <=> H2O + 4alpha-hydroxymethyl-5alpha-cholesta-8-en-3beta-ol + 2 FERRICYTOCHROME-B5 (rxn43116)
- 4alpha-methyl-cholesta-8-enol <=> Lophenol (rxn44265)
- 3 O2 + 5 H+ + 4alpha-methyl-cholesta-8-enol + 6 FERROCYTOCHROME-B5 <=> 4 H2O + 4alpha-carboxy-5alpha-cholesta-8-en-3beta-ol + 6 FERRICYTOCHROME-B5 (rxn48353)
- O2 + 2 H+ + 4alpha-methyl-cholesta-8-enol + 2 Fe(II)-[cytochrome b5] <=> H2O + 4alpha-hydroxymethyl-5alpha-cholesta-8-en-3beta-ol + 2 Fe(III)-[cytochrome b5] (rxn52356)
- 3 O2 + 5 H+ + 4alpha-methyl-cholesta-8-enol + 6 Fe(II)-[cytochrome b5] <=> 4 H2O + 4alpha-carboxy-5alpha-cholesta-8-en-3beta-ol + 6 Fe(III)-[cytochrome b5] (rxn55328)
- NADP + 4alpha-methyl-cholesta-8-enol <=> NADPH + H+ + 4alpha-methyl-cholesta-8,14-dienol (rxn57231)
- 4alpha-methyl-cholesta-8-enol <=> 4-methylcholesta-8(14)-en-3-ol (rxn57326)